# alkylmercury mercuric-lyase (alkane-forming)
KEGG reaction R03529

[Equation]
Alkylmercury + H+ <=> Alkane + Mercury(2+)

[Compounds]
H+ (C00080, H)
Mercury(2+) (C00703, Hg)
Alkylmercury (C01343, HgR)
Alkane (C01371, HR)

[Substrate-product pairs]
Alkylmercury / Alkane (RC02137)

[Enzymes]
alkylmercury lyase (EC 4.99.1.2)

[Cross-references]
RHEA: 18780
